# PLC1, phosphoinositide phospholipase C 1 (Arabidopsis thaliana)

Lipid-related gene in the LIPID MAPS Proteome Database (LMP010845). Gene ID 835981. UniProt Q39032.

Synonyms: ARABIDOPSIS THALIANA PHOSPHOLIPASE C; ATPLC; ATPLC1; MZN1.12; MZN1_12; PHOSPHOLIPASE C; phospholipase C 1; phospholipase C1; PLC1
Alternate names: phosphoinositide phospholipase C 1
EC Number: 3.1.4.11
Catalytic Activity: 1-phosphatidyl-1D-myo-inositol 4,5- bisphosphate + H(2)O = 1D-myo-inositol 1,4,5-trisphosphate + diacylglycerol.
Cofactor: Name=Ca(2+); Xref=ChEBI:CHEBI:29108;
Function: The production of the second messenger molecules diacylglycerol (DAG) and inositol 1,4,5-trisphosphate (IP3) is mediated by activated phosphatidylinositol-specific phospholipase C enzymes. Required for secondary responses to abscisic acid signals. {ECO:0000269 PubMed:11340187, ECO:0000269 PubMed:7732004, ECO:0000269 Ref.7}.
Induction: By abscisic acid, osmotic stress and environmental stresses such as dehydration, salinity and low temperature. {ECO:0000269 PubMed:7732004, ECO:0000269 Ref.7}.
Similarity: Contains 1 C2 domain. {ECO:0000255 PROSITE- ProRule:PRU00041}.
Similarity: Contains 1 EF-hand domain. {ECO:0000305}.
Similarity: Contains 1 PI-PLC X-box domain. {ECO:0000255 PROSITE- ProRule:PRU00270}.
Similarity: Contains 1 PI-PLC Y-box domain. {ECO:0000255 PROSITE- ProRule:PRU00271}.
Subcellular Location: Cell membrane {ECO:0000250}; Peripheral membrane protein {ECO:0000250}.
Tissue Specificity: Expressed in stems, leaves, roots, flowers and siliques. Predominant in the vascular tissues of roots and leaves. {ECO:0000269 PubMed:7732004, ECO:0000269 Ref.7}.
KEGG pathways: Inositol phosphate metabolism
Reactome pathways: Fatty Acids bound to GPR40 (FFAR1) regulate insulin secretion; GPVI-mediated activation cascade; Signaling by FGFR1 fusion mutants
GO function: calcium ion binding (IEA); phosphatidylinositol phospholipase C activity (IEA); phospholipase C activity (IDA); signal transducer activity (IEA)
GO process: abscisic acid-activated signaling pathway (TAS); intracellular signal transduction (IEA); lipid catabolic process (IEA); response to abscisic acid (IMP); response to cold (IEP); response to salt stress (IEP); response to water deprivation (IEP)
GO component: plasma membrane (IEA)
Domains: C2 domain; EF-Hand 1, calcium-binding site; EF-hand domain pair; PLC-like phosphodiesterase, TIM beta/alpha-barrel domain; Phosphoinositide phospholipase C family; Phospholipase C, phosphatidylinositol-specific , X domain; Phospholipase C, phosphatidylinositol-specific, Y domain; Phospholipase C, phosphoinositol-specific, EF-hand-like